tibolone
Oryctolagus cuniculus, Comparative Toxicogenomics Database, MeSH C027385

Tibolone results in increased expression of mRNA:
- ESR1, LDLR (PMID 15780535)
